RPTPZETA
Organism: Homo sapiens
Source: HPMR, subclass

Members (7):
1. PTPRA, PTPRD, PTPRE, PTPRF, PTPRG, PTPRS, PTPRZ1